# alaR to alaT operon

Organism: Bacillus subtilis 168
Source: SubtiWiki

Genes in order:
1. alaR (BSU_31410): transcription regulator (Lrp family)
2. alaT (BSU_31400): PLP-dependent L-alanine aminotransferase
